MNXR189187: R06558

Reaction: GDP (MNXM1103285) + adenosylcob(III)inamide phosphate (MNXM1104880) + H(+) (MNXM1) = GTP (MNXM1103553) + adenosylcob(III)inamide (MNXM1103715)
Mass and charge balanced.
Compounds:
- GDP (MNXM1103285; chebi:58189), C10H12N5O11P2, charge -3, SMILES NC1=NC2=C(N=CN2[C@@H]2O[C@H](COP(=O)([O-])OP(=O)([O-])[O-])[C@@H](O)[C@H]2O)C(=O)N1
- adenosylcob(III)inamide phosphate (MNXM1104880; chebi:58502), C58H83CoN16O14P, charge -1, SMILES CC1=C2N3[C@H]([C@H](CC(N)=O)[C@@]2(C)CCC(=O)NC[C@@H](C)OP(=O)([O-])[O-])[C@]2(C)[N+]4=C(C(C)=C5[N+]6=C(C=C7[N+](=C1[C@@H](CCC(N)=O)C7(C)C)[Co-2]364C[C@H]1O[C@@H](N3C=NC4=C3N=CN=C4N)[C@H](O)[C@@H]1O)[C@@H](CCC(N)=O)[C@]5(C)CC(N)=O)[C@@H](CCC(N)=O)[C@]2(C)CC(N)=O
- H(+) (MNXM1; mnx:PROTON), H, charge 1, SMILES [H+]
- GTP (MNXM1103553; chebi:37565), C10H12N5O14P3, charge -4, SMILES NC1=NC2=C(N=CN2[C@@H]2O[C@H](COP(=O)([O-])OP(=O)([O-])OP(=O)([O-])[O-])[C@@H](O)[C@H]2O)C(=O)N1
- adenosylcob(III)inamide (MNXM1103715; chebi:2480), C58H84CoN16O11, charge 1, SMILES CC1=C2N3[C@H]([C@H](CC(N)=O)[C@@]2(C)CCC(=O)NC[C@@H](C)O)[C@]2(C)[N+]4=C(C(C)=C5[N+]6=C(C=C7[N+](=C1[C@@H](CCC(N)=O)C7(C)C)[Co-2]364C[C@H]1O[C@@H](N3C=NC4=C3N=CN=C4N)[C@H](O)[C@@H]1O)[C@@H](CCC(N)=O)[C@]5(C)CC(N)=O)[C@@H](CCC(N)=O)[C@]2(C)CC(N)=O
EC numbers: 2.7.1.156 (adenosylcobinamide kinase)

The same reaction in each source database:
- BiGG GDOCBIK: Adenosyl cobinamide phosphate + GDP C10H12N5O11P2 + H+ = Adenosyl cobinamide + GTP C10H12N5O14P3
- KEGG R06558: Adenosyl cobinamide + GTP <=> Adenosyl cobinamide phosphate + GDP
- MetaCyc RXN-14063: adenosylcobinamide + GTP => adenosyl-cobinamide phosphate + GDP + H+
- Rhea 15765: adenosylcob(III)inamide + GTP = adenosylcob(III)inamide phosphate + GDP + H(+)
- ModelSEED rxn04413 (R06558): GTP + Adenosyl cobinamide = GDP + H+ + Adenosyl cobinamide phosphate
